A drug group

## Class
  Anti-inflammatory
  DG01504  Nonsteroidal anti-inflammatory drug (NSAID)
  DG01909  Anti-inflammatory drug, salicylic acid derivatives

The drug group described above: Balsalazide
KEGG drug group DG00100

## Members
  D07488  Balsalazide (INN)
  D02715  Balsalazide disodium (USP)  <US>

## Comment
  ATC code: A07EC04
